CadR-PbrR regulon
Desulfovibrio magneticus RS-1, RegPrecise 3

Biological process: Lead resistance; Cadmium resistance
Effector: Lead ion, (Pb2+); Cadmium, ion (Cd2+)
Regulator family: MerR
Regulator locus tag: DMR_12760
Regulog: CadR-PbrR - Desulfovibrionales
Regulator type: Transcription factor
Regulation mode: activator
Size: 1 genes in 1 operons
Method: comparative genomics reconstruction; positions are relative to the first gene's start codon

Regulated operons:
- cadA. Site: ACCCTGGAGTTGCTCCAAGGT at -55 (score 5.9). Genes: cadA (DMR_12750): Lead, cadmium, zinc and mercury transporting ATPase (EC 3.6.3.3).
